receptor signaling pathway via JAK-STAT via upd2-dome (D.mel)
GO-CAM causal activity model. Organism: Drosophila melanogaster.
Gene products: Stat92E, dome, hop, upd2

Activities in causal order:
1. cytokine activity, enabled by upd2 [direct assay: PMID 32917740]
   input: dome [PMID 32917740]
   occurs in: extracellular region [PMID 21262354]
   part of: cell surface receptor signaling pathway via JAK-STAT [PMID 32917740]
   directly positively regulates (+) step 2 (dome cytokine receptor activity) [direct assay: PMID 32917740]
2. cytokine receptor activity, enabled by dome [direct assay: PMID 32917740]
   input: upd2 [PMID 32917740]
   occurs in: apical plasma membrane [PMID 12403714, PMID 18424141]
   part of: cell surface receptor signaling pathway via JAK-STAT [PMID 32917740]
   directly positively regulates (+) step 3 (hop non-membrane spanning protein tyrosine kinase activity) [direct assay: PMID 32917740]
3. non-membrane spanning protein tyrosine kinase activity, enabled by hop [direct assay: PMID 23885117, PMID 9032284]
   input: Stat92E [PMID 9032284]
   occurs in: cytoplasmic side of plasma membrane [PMID 18424141]
   part of: cell surface receptor signaling pathway via JAK-STAT [PMID 16049490]
   directly positively regulates (+) step 4 (Stat92E DNA-binding transcription activator activity, RNA polymerase II-specific) [direct assay: PMID 23885117, PMID 9032284]
4. DNA-binding transcription activator activity, RNA polymerase II-specific, enabled by Stat92E [direct assay: PMID 10764759]
   occurs in: nucleus [PMID 32917740]
   part of: cell surface receptor signaling pathway via JAK-STAT [PMID 32917740]